butyl phosphorotrithioate
Caenorhabditis elegans, Comparative Toxicogenomics Database, MeSH C006863

Effects on cell and tissue processes:
- butyl phosphorotrithioate results in decreased hatching, in Ovum (PMID 26987796)
